Pathway figure: Systemic Pathophysiological Effects of Phosphate Overload and Its Clinical Consequences
Paper: Phosphate and Inflammation in Health and Kidney Disease. Carlos Novillo-Sarmiento, et al. Int J Mol Sci. 2026 Jan;27(1). PMC12787039, F1
Text mining of the figure suggests these Homo sapiens genes: FGF23, MIA, CRP

Caption: Systemic Pathophysiological Effects of Phosphate Overload and Its Clinical Consequences. Elevated phosphate levels induce damage at multiple physiological levels. They trigger multi-organ inflammation affecting the immune system, liver, kidneys, lungs, and vasculature, all of which contribute to increased cardiovascular risk, soft-tissue fibrosis, and progression of CKD. As CKD advances, α-Klotho levels decline, accelerating aging processes and promoting activation of the Wnt/β-catenin signaling pathway, ultimately leading to organ fibrosis. High phosphate levels also induce secondary hyperparathyroidism, which increases FGF23 concentrations and contributes to left ventricular hypertrophy and higher mortality rates. Additionally, vascular injury caused by phosphate toxicity results in endothelial dysfunction, hypertension, and a further increase in cardiovascular risk. In parallel, the MIA syndrome is characterized by hypoalbuminemia and elevated high-sensitivity C-reactive protein, promoting loss of muscle mass and further increasing cardiovascular mortality. CKD: Chronic kidney disease; MIA: malnutrition–inflammation–atherosclerosis
